MROH3P (Homo sapiens): relations recorded in Comparative Toxicogenomics Database

MROH3P is affected by 15-acetyldeoxynivalenol [PMID 23792671]; aristolochic acid A [PMID 33212167]; propanal [PMID 26079696].